8-chloro-2'-deoxyguanosine
Mus musculus, Comparative Toxicogenomics Database, MeSH C506093

8-chloro-2'-deoxyguanosine results in increased expression of mRNA:
- Il18, Il1b (PMID 31066272)

8-chloro-2'-deoxyguanosine results in decreased expression of mRNA:
- Ccl5 (PMID 31066272)

8-chloro-2'-deoxyguanosine results in increased secretion of protein:
- Il1b (PMID 31066272)
